RHEA:80747: 2-(2,4-dichloro-5-oxo-2,5-dihydrofuryl)acetate = trans-2-chloro-4-carboxymethylenebut-2-en-1,4-olide + chloride + H(+)

Left side:
- 2-(2,4-dichloro-5-oxo-2,5-dihydrofuryl)acetate [2,4-dichloro-5-oxo-2,5-dihydro-2-furylacetate]: CHEBI:57641; formula C6H3Cl2O4, charge -1; SMILES O=C([O-])CC1(Cl)C=C(Cl)C(=O)O1
Right side:
- trans-2-chloro-4-carboxymethylenebut-2-en-1,4-olide [trans-2-chloro-4-carboxylatomethylenebut-2-en-1,4-olide(1−)]: CHEBI:57891; formula C6H2ClO4, charge -1; SMILES O=C([O-])/C=C1/C=C(Cl)C(=O)O1
- chloride: CHEBI:17996; formula Cl, charge -1; SMILES [Cl-]
- H(+) [hydron]: CHEBI:15378; formula H, charge 1; SMILES [H+]
Reaction SMILES (left to right): O=C([O-])CC1(Cl)C=C(Cl)C(=O)O1>>O=C([O-])/C=C1/C=C(Cl)C(=O)O1.[Cl-].[H+]
Status: approved, chemically balanced.
Cross-references: MetaCyc RXN-16227
Comment: This reaction can occur spontaneously.

Literature: PMID:2327971
